# ras-responsive element-binding protein 1
KEGG ortholog K20210
Symbol: RREB1

## Pathways
MAPK signaling pathway - fly (map04013)

## Functional classification
KEGG Orthology (KO) > Brite Hierarchies > Protein families: genetic information processing > Transcription factors
Transcription factors > Eukaryotic type > Zinc finger > Cys2His2 others

## Genes in model organisms
Homo sapiens (human): RREB1
Mus musculus (house mouse): Rreb1
Drosophila melanogaster (fruit fly): peb
Rattus norvegicus (rat): Rreb1
Danio rerio (zebrafish): rreb1a, rreb1b

## References
Thiagalingam A et al. RREB-1, a novel zinc finger protein, is involved in the differentiation response to Ras in human medullary thyroid carcinomas. Mol Cell Biol 16:5335-45 (1996) PMID:8816445
